EC 3.4.24.13: IgA-specific metalloendopeptidase (BRENDA) (part 1 of 3)

Protein in Streptococcus pneumoniae: studied in [Plaut 1983, Kilian 1983b, Kornfeld 1981, Kilian 1980, Kilian 1979, Male 1979, Reinholt 1996, Poulsen 1996, Batten 2003, Bender 2006, Walker 2006, Senior 2005, Adrian 2004, de Paolis 2007, Fasching 2007, Xie 2010, Garner 2013, Bek-Thomsen 2012a, Chi 2017]; iga (Q59947) [Romanello 2006]; type 1 and type 2 enzyme [Senior 2006]; iga (Q54875), iga (Q59947), iga (Q97QP7) [Bek-Thomsen 2012c]
Natural substrates and products in Streptococcus pneumoniae: IgA1 proteases are the principal etiologic agents of bacterial meningitis, gonorrhoea and periodontal disease [Kilian 1983b]; IgA1 protease is an important factor of meningitis [Kilian 1979]; the enzyme cleaves myeloma IgA1 and secretory IgA but not myeloma IgA2, IgM, or IgG [Male 1979]; human IgA1 + H2O -> ? (IgA1 protease is a proteolytic enzyme with strict substrate specificity for human IgA1) [Xie 2010]; immunoglobulin A1 + H2O -> immunoglobulin A1 Fabalpha fragments + immunglobulin A1 Fcalpha [Garner 2013]; human immunoglobulin A1 + H2O -> immunoglobulin Fabalpha + immunoglobulin Fc [Bek-Thomsen 2012a]; streptococcal immunglobulin A1 protease does not cleave porcine IgA [Bek-Thomsen 2012a]; Immunoglobulin A1 + H2O -> ? [Bek-Thomsen 2012c]; human immunoglobulin A1 + H2O -> ? (specific cleavage in the hinge region) [Chi 2017]
Substrates and products in Streptococcus pneumoniae: immunoglobulin A1 + H2O -> oligopeptides derived from immunoglobulin A1 (cleaves peptide bond Pro227-Thr228) [Plaut 1983, Kilian 1980]; immunoglobulin A1 + H2O -> oligopeptides derived from immunoglobulin A1 [Kilian 1983b, Kornfeld 1981, Kilian 1979, Reinholt 1996, Poulsen 1996]; immunoglobulin A1 + H2O -> oligopeptides derived from immunoglobulin A1 (product: cleavage products have MW of 30000 Da and 33000 Da) [Male 1979]; Immunoglobulin A1 + H2O -> ? (amino acid sequence requirements in the hinge of human immunoglobulin A1. The enzyme shows no absolute requirement for either Pro or Thr at residue 227 to 228) [Batten 2003]; IgA2-IgA1 half hinge + H2O -> ? (antibody with half of the IgA1 hinge region incorporated into the equivalent site in enzyme-resistant IgA2) [Senior 2005]; enzyme requires 12 or more appropriate amino acids between the Fab and Fc region to maintain a minimum critical distance between the scissile bond and the start of the Fc [Senior 2005]; human IgA1 with CH3 domain exchanged for that of human IgG1 + H2O -> ? [Senior 2006]; polymeric and secretory IgA show comparable susceptibilities to functional inhibition by bacterial IgA1 protease cleavage, demonstrating that secretory component does not prevent the proteolytic degradation of IgA1 by IgA1 protease [Fasching 2007]; polymeric IgA + H2O -> ? [Fasching 2007]; secretory IgA + H2O -> ? [Fasching 2007]; human IgA1 + H2O -> ? (human IgA1 possesses a unique hinge region composed of a repeated sequence rich in proline, serine and threonine, which are the specific cleavage sites of IgA1 protease) [Xie 2010]; human immunoglobulin A1 + H2O -> ? (specific cleavage in the hinge region, the C-terminal region of enzyme IgA1P is necessary for cleavage of IgA1) [Chi 2017]
Metals and ions in Streptococcus pneumoniae: Zinc (enzyme contains zinc) [Poulsen 1996]; Zn2+ (contains zinc) [Garner 2013]; Zn2+ (zinc metalloprotease) [Bek-Thomsen 2012a]; Zn2+ (dependent on, metalloproteinase, the enzyme owns a conserved HExxH Zn-binding motif (1604-1608), which coordinates Zn2+ via residues His1604 and His1608, and a third one, and provides the catalytic base, Glu1605) [Chi 2017]
Inhibitors (-) in Streptococcus pneumoniae: EDTA [Plaut 1983, Kilian 1980, Chi 2017]; inhibiting antibodies to bacterial immunoglobulin A1 proteases in human serum and secretions [Reinholt 1996]; 1,10-phenanthroline (Ca2+ enhances inhibitory effect) [Walker 2006]; 6-deoxy-6-demethyl-4-dimethylaminotetracycline (i.e. CMT-3, 50% inhibition at 0.01 to 0.05 mM. Presence of 1.5 mM CaCl2 enhances inhibition) [Walker 2006]; doxycycline (50% inhibition at 0.015 mM) [Walker 2006]; EDTA (0.5 mM, 55% inhibition) [Walker 2006]; 1,2-diethyl-3-hydroxypyridine-4(1H)-thione [Garner 2013]; 1-ethyl-3-hydroxy-2-methylpyridine-4(1H)-thione [Garner 2013]; 1-[2-(3-bromophenyl)ethyl]-3-hydroxy-2-methylpyridine-4(1H)-thione [Garner 2013]; 1-[2-(3-chloro-4-methoxyphenyl)ethyl]-3-hydroxy-2-methylpyridine-4(1H)-thione [Garner 2013]; 1-[2-(3-chlorophenyl)ethyl]-3-hydroxy-2-methylpyridine-4(1H)-thione [Garner 2013]; 1-[2-(3-fluorophenyl)ethyl]-3-hydroxy-2-methylpyridine-4(1H)-thione [Garner 2013]; 3-hydroxy-1,2-dimethylpyridine-4(1H)-thione [Garner 2013]; 3-hydroxy-1-[2-(3-methoxyphenyl)ethyl]-2-methylpyridine-4(1H)-thione [Garner 2013]; 3-hydroxy-1-[2-(4-methoxyphenyl)ethyl]-2-methylpyridine-4(1H)-thione [Garner 2013]; 3-hydroxy-2-methyl-1-(2-phenylethyl)pyridine-4(1H)-thione [Garner 2013]; 3-hydroxy-2-methyl-1-[2-(3-methylphenyl)ethyl]pyridine-4(1H)-thione [Garner 2013]; Berberine [Garner 2013]; norharmane [Garner 2013]; remerine [Garner 2013]
IC50 in Streptococcus pneumoniae: 0.0043 mM for 1-[2-(3-chlorophenyl)ethyl]-3-hydroxy-2-methylpyridine-4(1H)-thione (in 50 mM Tris-HCl, pH 7.0, at 37°C) [Garner 2013]; 0.00498 mM for 1-[2-(3-chloro-4-methoxyphenyl)ethyl]-3-hydroxy-2-methylpyridine-4(1H)-thione (in 50 mM Tris-HCl, pH 7.0, at 37°C) [Garner 2013]; 0.00614 mM for 1-[2-(3-bromophenyl)ethyl]-3-hydroxy-2-methylpyridine-4(1H)-thione (in 50 mM Tris-HCl, pH 7.0, at 37°C) [Garner 2013]; 0.00664 mM for 3-hydroxy-1-[2-(3-methoxyphenyl)ethyl]-2-methylpyridine-4(1H)-thione (in 50 mM Tris-HCl, pH 7.0, at 37°C) [Garner 2013]; 0.007 mM for 3-hydroxy-1-[2-(4-methoxyphenyl)ethyl]-2-methylpyridine-4(1H)-thione (in 50 mM Tris-HCl, pH 7.0, at 37°C) [Garner 2013]; 0.00774 mM for 1-[2-(3-fluorophenyl)ethyl]-3-hydroxy-2-methylpyridine-4(1H)-thione (in 50 mM Tris-HCl, pH 7.0, at 37°C) [Garner 2013]; 0.00914 mM for 3-hydroxy-2-methyl-1-[2-(3-methylphenyl)ethyl]pyridine-4(1H)-thione (in 50 mM Tris-HCl, pH 7.0, at 37°C) [Garner 2013]; 0.0127 mM for 3-hydroxy-2-methyl-1-(2-phenylethyl)pyridine-4(1H)-thione (in 50 mM Tris-HCl, pH 7.0, at 37°C) [Garner 2013]; 0.0231 mM for remerine (in 50 mM Tris-HCl, pH 7.0, at 37°C) [Garner 2013]; 0.0523 mM for Berberine (in 50 mM Tris-HCl, pH 7.0, at 37°C) [Garner 2013]; 0.152 mM for norharmane (in 50 mM Tris-HCl, pH 7.0, at 37°C) [Garner 2013]; 0.887 mM for 1-ethyl-3-hydroxy-2-methylpyridine-4(1H)-thione (in 50 mM Tris-HCl, pH 7.0, at 37°C) [Garner 2013]; 0.962 mM for 1,2-diethyl-3-hydroxypyridine-4(1H)-thione (in 50 mM Tris-HCl, pH 7.0, at 37°C) [Garner 2013]; 1.3 mM for 3-hydroxy-1,2-dimethylpyridine-4(1H)-thione (in 50 mM Tris-HCl, pH 7.0, at 37°C) [Garner 2013]
Function in Streptococcus pneumoniae: physiological function (the enzyme catalyzes the proteolysis of human IgA1 at its hinge region to leave the bacterial cell surface masked by IgA1 Fab, enabling the bacteria to evade the host's immune system and adhere to host epithelial cells to promote colonization) [Garner 2013]; the conserved HExxH motif (amino acid residues 1604-1608) coordinates Zn2+ and provides the catalytic base, Glu1605. Residue Glu1628 also contributes to IgA1P catalytic activity. The C-terminal domain, IgA1P1612-1963, exhibits no detectable binding to IgA1. The Streptococcus pneumoniae IgA1P N- and C-terminal regions are catalytically active when combined in trans [Chi 2017]; physiological function (IgA1 protease (IgA1P) specifically cleaves human immunoglobulin A1 (IgA1) at the hinge region dissociating the effector Fc region while the IgA1 FAB remains bound to the bacterial surface. This cleavage promotes infection by two mechanisms. Firstly, Fc receptors on neutrophils can no longer recognize the cleaved and released IgA1 Fc to bind and kill the bacterial cells. Secondly, the IgA1 FAB fragment remaining on the Streptococcus pneumoniae cell surface enhances Streptococcus pneumoniae binding to epithelial cells and can no longer prevent colonization) [Chi 2017]
Localisation in Streptococcus pneumoniae: membrane (associated to external side of bacterial membrane. Localization requires the LPNTG sorting motif near the amino terminus of protein) [Bender 2006]; cell surface (associated via an N-terminal membrane anchor, release upon proteolytic cleavage) [Romanello 2006]; extracellular [Garner 2013, Chi 2017]; cell surface [Chi 2017]; the mature Streptococcus pneumoniae IgA1P form is both attached to the bacterial cell surface and released in its full form [Chi 2017]
Post-translational modification in Streptococcus pneumoniae: proteolytic modification (correct localization requires the LPNTG sorting motif near the amino terminus of protein. Processing takes place at a site downstream of the sorting signal. Non-covalent re-association between the carboxyterminal enzymatic domain and the cleaved, sorted aminoterminal domain) [Bender 2006]; proteolytic modification (the fully mature form of Streptococcus pneumoniae IgA1P comprises residues 154-1963) [Chi 2017]
Variants in Streptococcus pneumoniae: disruption of the region between the signal peptidase cleavage site and the LPNTG sorting motif results in a localization defect, premature degradation, and an alteration of the ability of the enzyme to act on a monoclonal human IgA1 substrate [Bender 2006]; E1605A (of segment 708-1964, completely inactive) [Romanello 2006]; an antigenic sequence corresponding to amino acids 420-457 (epiA) of the iga gene product is identified by screening a pneumococcal phage display library with patient's sera. The epiA peptide is conserved in all pneumococci and in two out of three Sreptococcus mitis strains. This epitope is specifically recognized by antibodies present in sera from 90% of healthy adults, thus representing an important target of the humoral response to Streptococcus pneumoniae and Streptococcus mitis infection [de Paolis 2007]; polymeric IgA and secretory IgA are tested for killing of an IgA1 protease producing strain and a congenic IgA1 protease-negative strain of Streptococcus pneumoniae after a 2 h bacterium-antibody exposure time. Exposure of polymeric IgA and secretory IgA to the protease-producing strain inhibits IgA-mediated killing compared with the results seen with polymeric IgA and secretory IgA exposed to a protease-negative mutant. No difference in killing is observed between the two bacterial strains when polymeric IgA and secretory IgA of subclass IgA2 are used [Fasching 2007]; E1605A (site-directed mutagenesis, the IgA1P mutation completely abrogates the proteolytic activity) [Chi 2017]; E1628A (site-directed mutagenesis, the IgA1P mutation reduces the proteolytic activity of the enzyme) [Chi 2017]; E1661A (site-directed mutagenesis, the IgA1P mutation shows proteolytic activity similar to the wild-type) [Chi 2017]; E1695A (site-directed mutagenesis, the IgA1P mutation shows proteolytic activity similar to the wild-type) [Chi 2017]; E1698A (site-directed mutagenesis, the IgA1P mutation shows proteolytic activity similar to the wild-type) [Chi 2017]; proteolytic preparation of wild-type and mutant N- and C-terminal constructs of the recombinant enzyme: IgA1P154-1963, E1605A-IgA1P, IgA1P154-1611, IgA1P1612-1963, and IgA1P1593-1963 and the combination of IgA1P154-1611 and IgA1P1612-196. The Streptococcus pneumoniae IgA1P activity can be reconstituted in trans by the independently purified N-terminal and C-terminal domains [Chi 2017]
pH optimum in Streptococcus pneumoniae: 7.4 (assay at) [Chi 2017]
Temperature optimum in Streptococcus pneumoniae: 37 °C (assay at) [Fasching 2007]; 22 °C (assay at room temperature) [Chi 2017]
Stability in Streptococcus pneumoniae: recombinant proteins are highly instable [Romanello 2006]
Cloning in Streptococcus pneumoniae: the Streptococcus pneumoniae gene is 64% identical and 76% similar to that of Streptococcus sanguis. The zinc-binding sequence is conserved in the two proteins [Poulsen 1996]; three segments of enzyme, comprising amino acids 1032-1964, 708-1964, and 104-1964 [Romanello 2006]; recombinant expression of N-terminally tagged wild-type and mutant active mature enzymes in Escherichia coli strain BL21(DE3). The constructs contain an N-terminal 6xHis tag and a C-terminal MBP tag harboring an N-terminal TEV cleavage site and a C-terminal thrombin cleavage site, respectively, or the constructs contain a C-terminal His6-tag with thrombin cleavage site [Chi 2017]
Purification in Streptococcus pneumoniae: recombinant glutathione S-transferase fusion proteins of three segments of enzyme, comprising amino acids 1032-1964, 708-1964, and 104-1964. Segment 1032-1964 is catalytically inactive. Recombinant proteins are highly instable. [Romanello 2006]; recombinant N-terminally tagged wild-type and mutant active mature enzymes from Escherichia coli strain BL21(DE3) by nickel and amylose affinity chromatography, MBP-tag cleavage through TEV and the His-tag through thrombin, and gel filtration. Recombinant C-terminally His-tagged enzyme from Escherichia coli strain BL21(DE3) by nickel affinity chromatography an, tag cleavage through thrombin, and gel filtration [Chi 2017]
Application in Streptococcus pneumoniae: medicine (enzyme is a major Streptococcus pneumoniae antigen in humans) [Romanello 2006]; medicine (enzyme, as well as pneumococcal proteins alpha-enolase, immunoglobulin streptococcal lipoprotein rotamase A, and putative proteinase maturation protein A are immunogenic proteins that elicit antibody response early in life. No significant correlation between antibody titers to these proteins and pneumococcal carriage or infection) [Adrian 2004]; medicine (the broad and specific recognition of the epiA polypeptide by human sera demonstrate that the pneumococcal IgA1 protease contains an immunodominant B-cell epitope) [de Paolis 2007]; medicine (IgA1 protease may be an effective therapeutic candidate for IgAN by removing the mesangial deposited IgA1 in glomerular mesangium leading to immunoglobulin A nephropathy. The removal of IgA1 by IgA1 protease may separate the IgA1-containing immune complexes thereby eliminating its other components at the same time) [Xie 2010]
Names used in Streptococcus pneumoniae: Iga [Bender 2006]; IgA1 protease [de Paolis 2007, Fasching 2007, Xie 2010, Bek-Thomsen 2012a, Bek-Thomsen 2012c, Chi 2017]; immunoglobulin A1 protease [Xie 2010, Garner 2013]; IgA1P [Garner 2013, Chi 2017]; Streptococcus pneumoniae IgA1 protease [Chi 2017]

Protein in Haemophilus influenzae: studied in [Bachovchin 1990, Plaut 1983, Grundy 1987, Grundy 1990, Mortensen 1984b, Koomey 1984, Kilian 1983b, Bricker 1983, Kornfeld 1981, Kilian 1980, Kilian 1979, Male 1979, Reinholt 1996, Mansa 1986, Senior 2005, Fernaays 2006, Fasching 2007, Lamm 2008, Murphy 2015]; antigenic heterogeneity of immunoglobulin A1 proteases from encapsulated and non-encapsulated Haemophilus influenzae [Kilian 1983a]; biogroup aegypticus isolates of the clone associated with Brazilian purpuric fever [Lomholt 1995]; serotype b strains [Poulsen 1988]; Brazilian purpuric fever strain F3031, type 2 enzyme, expression of enzyme is not regulated by iron or hemin [McGillivary 2005]; type 2 enzyme [Senior 2006]
Reaction and mechanism in Haemophilus influenzae: Cleavage of Pro-/-Thr bond in the hinge region of the heavy chain of human IgA (localization of the cleavage site specificity determinant) [Grundy 1990]
Natural substrates and products in Haemophilus influenzae: IgA1 proteases are the principal etiologic agents of bacterial meningitis, gonorrhoea and periodontal disease [Kilian 1983b]; IgA1 protease is an important factor of meningitis [Kilian 1979]; the enzyme cleaves myeloma IgA1 and secretory IgA but not myeloma IgA2, IgM, or IgG [Male 1979]; IgA1 protease of the Brazilian purpuric fever clone may contribute to the pathogenic potential of the virulent phenotype in Brazil [Lomholt 1995]; retained antigen-binding activity of Fabalpha fragments of human monoclonal immunoglobulin A1 cleaved by IgA 1 protease opens the possibility that IgA1 protease-producing bacteria growing in the presence of IgA1 antibodies are coated with Fabalpha fragments. Such fragments may conceivably protect the microorganism from the immune system by blocking access of intact antibody molecules of the same or other isotypes and of immunocompetent cells [Mansa 1986]; Immunoglobulin A1 + H2O -> ? [Murphy 2015]
Substrates and products in Haemophilus influenzae: immunoglobulin A1 + H2O -> oligopeptides derived from immunoglobulin A1 [Bachovchin 1990, Grundy 1987, Grundy 1990, Mortensen 1984b, Koomey 1984, Kilian 1983a, Kilian 1983b, Bricker 1983, Kornfeld 1981, Kilian 1979, Reinholt 1996, Lomholt 1995, Mansa 1986, Poulsen 1988]; immunoglobulin A1 + H2O -> oligopeptides derived from immunoglobulin A1 (type 1 protease cleaves peptide bond Pro231-Ser232) [Plaut 1983, Kilian 1980]; immunoglobulin A1 + H2O -> oligopeptides derived from immunoglobulin A1 (type 2 protease cleaves peptide bond 235-236) [Plaut 1983]; immunoglobulin A1 + H2O -> oligopeptides derived from immunoglobulin A1 (type 3 protease cleaves peptide bond 237-238) [Plaut 1983]; immunoglobulin A1 + H2O -> oligopeptides derived from immunoglobulin A1 (product: cleavage products have MW of 30000 Da and 33000 Da) [Male 1979]; IgA2-IgA1 half hinge + H2O -> ? (antibody with half of the IgA1 hinge region incorporated into the equivalent site in enzyme-resistant IgA2) [Senior 2005]; enzyme requires 10 or more appropriate amino acids between the Fab and Fc region to maintain a minimum critical distance between the scissile bond and the start of the Fc [Senior 2005]; no substrate: human IgA1 with CH3 domain exchanged for that of human IgG1. CH3 domain residues E403, Q406, T409 influence sensitivity to cleavage by enzyme [Senior 2006]; Immunoglobulin A1 + H2O -> ? [Fernaays 2006]; human monoclonal capsule-specific IgA + H2O -> ? [Fasching 2007]; all three forms of capsule-specific IgA show comparable susceptibilities to cleavage by bacterial IgA1 protease, demonstrating that secretory component does not prevent the proteolytic degradation of IgA1 by IgA1 protease. IgA1 cleavage results in formation of identical Fab fragments for each of the molecular forms, thereby abolishing the contribution of multivalence of polymeric IgA and secretory IgA [Fasching 2007]; polymeric IgA + H2O -> ? [Fasching 2007]; secretory IgA + H2O -> ? [Fasching 2007]; human IgA1 + H2O -> ? (product: cleavage of the peptide bond between amino acid residues 231-232 in each alpha chain) [Lamm 2008]
Inhibitors (-) in Haemophilus influenzae: peptide boronic acids (inhibition of the type 1 and the type 2 protease) [Bachovchin 1990]; inhibiting antibodies to bacterial immunoglobulin A1 proteases in human serum and secretions [Reinholt 1996]
Specific activity in Haemophilus influenzae: a rapid method for the detection and quantitation of the igA protease activity [Mortensen 1984b]; IgA1 protease activity assays on 20 clinical isolates indicates that the igaB gene is associated with increased levels of IgA1 protease activity [Fernaays 2006]
Localisation in Haemophilus influenzae: periplasmic space (recombinant enzyme produced in Escherichia coli is localized in the periplasmic space, a sequence linked to the carboxyl terminus of the iga gene but not present in the original clone is shown to be necessary to achieve normal secretion) [Plaut 1983, Grundy 1987, Bricker 1983]
Source tissue in Haemophilus influenzae: culture medium [Grundy 1987]; reverse transcriptase PCR shows that igB is transcribed in Haemophilus influenza [Fernaays 2006]
Variants in Haemophilus influenzae: Blastx analysis shows that the igaB gene is homologous to the IgA1 protease genes of Neisseria gonorrhoeae and Neisseria meningitidis. The degree of homology of igaB to neisserial iga genes is greater than the homology of igaB to Haemophilus iga genes [Fernaays 2006]; mutants that are deficient in iga, igaB, and both genes are constructed in Haemophilus influenzae strain 11P6H. Analysis of these mutants indicates that igaB is the primary mediator of IgA1 protease activity in this strain [Fernaays 2006]
Subunits in Haemophilus influenzae: x * 137000, SDS-PAGE [Plaut 1983]; x * 108000, product of gene fragment missing about 1300 bp in the 3 region, SDS-PAGE [McGillivary 2005]
Molecular weight in Haemophilus influenzae: 137000 Da (x * 137000, SDS-PAGE) [Plaut 1983]; 86000 Da (gel filtration) [Mortensen 1984b]; 108000 Da (x * 108000, product of gene fragment missing about 1300 bp in the 3 region, SDS-PAGE) [McGillivary 2005]
Temperature optimum in Haemophilus influenzae: 37 °C (assay at) [Fasching 2007]
Cloning in Haemophilus influenzae: expression in Escherichia coli [Grundy 1987, Koomey 1984]; expression in Escherichia coli K-12 [Bricker 1983]; fragment missing about 1300 bp in the 3 region, purified protein fragment is active [McGillivary 2005]; expressed as a His-tagged Haemophilus influenzae type 1 IgA1 protease [Fasching 2007]; expression in Haemophilis influenzae with His-tag. Protein is autoprocessed and secreted [Lamm 2008]
Purification in Haemophilus influenzae: partial [Mortensen 1984b]; using Ni-NTA agorose binding [Fasching 2007]
Application in Haemophilus influenzae: medicine (bacterial IgA proteases are potential candidates as vaccine) [Kilian 1983a]; medicine (three of the igA gene restriction types, which appear to represent 98% of the Haemophilus influenzae serotype b population, encode IgA1 proteases that are inhibited by antisera to any one of theses types and therefore could form the basis for the development of a vaccine against Haemophilus influenzae meningitis) [Poulsen 1988]; medicine (systemically administered IgA protease is able to remove glomerular IgA immune complexes, both the antigen and antibody components, in a passive mouse model of IgA nephropathy. IgA protease decreases the amount of injected human IgA immune complexes deposited in the kidneys in vivo. The quantity of deposited complexes is reduced by digestion of IgA1 at a single site, the peptide bond between amino acid residues 231-232 in each alpha chain) [Lamm 2008]
Names used in Haemophilus influenzae: IgA1 protease [Fernaays 2006, Fasching 2007]; igaB [Fernaays 2006]; igaB (represents a second immunoglobulin A1 protease gene in nontypeable Haemophilus influenza) [Fernaays 2006]; IgA protease [Murphy 2015]; IgaB2 (isoform) [Murphy 2015]

References:
[Bachovchin 1990] Bachovchin, W.W.; Plaut, A.G.; Flentke, G.R.; Lynch, M.; Kettner, C.A. Inhibition of IgA1 proteinases from Neisseria gonorrhoeae and Hemophilus influenzae by peptide prolyl boronic acids (1990), J. Biol. Chem., 265, 3738-3743.
[Plaut 1983] Plaut, A.G. The IgA1 proteases of pathogenic bacteria (1983), Annu. Rev. Microbiol., 37, 603-622.
[Grundy 1987] Grundy, F.J.; Plaut, A.; Wright, A. Haemophilus influenzae immunoglobulin A1 protease genes: cloning by plasmid integration-excision, comparative analyses, and localization of secretion determinants (1987), J. Bacteriol., 169, 4442-4450.
[Grundy 1990] Grundy, F.J.; Plaut, A.; Wright, A. Localization of the cleavage site specificity determinant of Haemophilus influenzae immunoglobulin A1 protease genes (1990), Infect. Immun., 58, 320-331.
[Mortensen 1984b] Mortensen, S.B.; Kilian, M. A rapid method for the detection and quantitation of IgA protease activity by macrobore gel-permeation chromatography (1984), J. Chromatogr., 296, 257-262.
[Koomey 1984] Koomey, J.M.; Falkow, S. Nucleotide sequence homology between the immunoglobulin A1 protease genes of Neisseria gonorrhoeae, Neisseria meningitidis, and Haemophilus influenzae (1984), Infect. Immun., 43, 101-107.
[Kilian 1983a] Kilian, M.; Thomsen, B. Antigenic heterogeneity of immunoglobulin A1 proteases from encapsulated and non-encapsulated Haemophilus influenzae (1983), Infect. Immun., 42, 126-132.
[Kilian 1983b] Kilian, M.; Thomsen, B.; Petersen, T.E.; Bleeg, H.S. Occurrence and nature of bacterial IgA proteases (1983), Ann. N. Y. Acad. Sci., 409, 612-624.
[Bricker 1983] Bricker, J.; Mulks, M.H.; Plaut, A.G.; Moxon, E.R.; Wright, A. IgA1 proteases of Haemophilus influenzae: cloning and characterization in Escherichia coli K-12 (1983), Proc. Natl. Acad. Sci. USA, 80, 2681-2685.
[Kornfeld 1981] Kornfeld, S.J.; Plaut, A.G. Secretory immunity and the bacterial IgA proteases (1981), Rev. Infect. Dis., 3, 521-534.
[Kilian 1980] Kilian, M.; Mestecky, J.; Kulhavy, R.; Tomana, M.; Butler, W.T. IgA1 proteases from Haemophilus influenzae, Streptococcus pneumoniae, Neisseria meningitidis, and Streptococcus sanguis: comparative immunochemical studies (1980), J. Immunol., 124, 2596-2600.
[Kilian 1979] Kilian, M.; Mestecky, J.; Schrohenloher, R.E. Pathogenic species of the genus Haemophilus and Streptococcus pneumoniae produce immunoglobulin A1 protease (1979), Infect. Immun., 26, 143-149.
[Male 1979] Male, C.J. Immunoglobulin A1 protease production by Haemophilus influenzae and Streptococcus pneumoniae (1979), Infect. Immun., 26, 254-261.
[Reinholt 1996] Reinholt, J. A method for titration of inhibiting antibodies to bacterial immunoglobulin A1 proteases in human serum and secretions (1996), J. Immunol. Methods, 191, 39-48.
[Lomholt 1995] Lomholt, H.; Kilian, M. Distinct antigenic and genetic properties of the immunoglobulin A1 protease produced by Haemophilus influenzae biogroup aegyptius associated with Brazilian purpuric fever in Brazil (1995), Infect. Immun., 63, 4389-4394.
[Poulsen 1996] Poulsen, K.; Reinholdt, J.; Kilian, M. Characterization of the Streptococcus pneumoniae immunoglobulin A1 protease gene (iga) and its translation product (1996), Infect. Immun., 64, 3957-3966.
[Mansa 1986] Mansa, B.; Kilian, M. Retained antigen-binding activity of Fab alpha fragments of human monoclonal immunoglobulin A1 (IgA1) cleaved by IgA1 protease (1986), Infect. Immun., 52, 171-174.
[Poulsen 1988] Poulsen, K.; Hjorth, J.P.; Kilian, M. Limited diversity of the immunoglobulin A1 protease gene (iga) among Haemophilus influenzae serotype b strains (1988), Infect. Immun., 56, 987-992.
[Batten 2003] Batten, M.R.; Senior, B.W.; Kilian, M.; Woof, J.M. Amino acid sequence requirements in the hinge of human immunoglobulin A1 (IgA1) for cleavage by streptococcal IgA1 proteases (2003), Infect. Immun., 71, 1462-1469.
[McGillivary 2005] McGillivary, G.; Smoot, L.M.; Actis, L.A. Characterization of the IgA1 protease from the Brazilian purpuric fever strain F3031 of Haemophilus influenzae biogroup aegyptius (2005), FEMS Microbiol. Lett., 250, 229-236.
[Bender 2006] Bender, M.H.; Weiser, J.N. The atypical amino-terminal LPNTG-containing domain of the pneumococcal human IgA1-specific protease is required for proper enzyme localization and function (2006), Mol. Microbiol., 61, 526-543.
[Romanello 2006] Romanello, V.; Marcacci, M.; Dal Molin, F.; Moschioni, M.; Censini, S.; Covacci, A.; Baritussio, A.G.; Montecucco, C.; Tonello, F. Cloning, expression, purification, and characterization of Streptococcus pneumoniae IgA1 protease (2006), Protein Expr. Purif., 45, 142-149.
[Walker 2006] Walker, S.G.; Carnu, O.I.; Tueter, G.; Ryan, M.E. The immunoglobulin A1 proteinase from Streptococcus pneumoniae is inhibited by tetracycline compounds (2006), FEMS Immunol. Med. Microbiol., 48, 218-222.
[Senior 2005] Senior, B.W.; Woof, J.M. The influences of hinge length and composition on the susceptibility of human IgA to cleavage by diverse bacterial IgA1 proteases (2005), J. Immunol., 174, 7792-7799.
[Senior 2006] Senior, B.W.; Woof, J.M. Sites in the CH3 domain of human IgA1 that influence sensitivity to bacterial IgA1 proteases (2006), J. Immunol., 177, 3913-3919.
[Adrian 2004] Adrian, P.V.; Bogaert, D.; Oprins, M.; Rapola, S.; Lahdenkari, M.; Kilpi, T.; de Groot, R.; Kaeyhty, H.; Hermans, P.W. Development of antibodies against pneumococcal proteins alpha-enolase, immunoglobulin A1 protease, streptococcal lipoprotein rotamase A, and putative proteinase maturation protein A in relation to pneumococcal carriage and Otitis Media (2004), Vaccine, 22, 2737-2742.
[de Paolis 2007] de Paolis, F.; Beghetto, E.; Spadoni, A.; Montagnani, F.; Felici, F.; Oggioni, M.R.; Gargano, N. Identification of a human immunodominant B-cell epitope within the immunoglobulin A1 protease of Streptococcus pneumoniae (2007), BMC Microbiol., 7, 113.
[Fernaays 2006] Fernaays, M.M.; Lesse, A.J.; Cai, X.; Murphy, T.F. Characterization of igaB, a second immunoglobulin A1 protease gene in nontypeable Haemophilus influenzae (2006), Infect. Immun., 74, 5860-5870.
[Fasching 2007] Fasching, C.E.; Grossman, T.; Corthesy, B.; Plaut, A.G.; Weiser, J.N.; Janoff, E.N. Impact of the molecular form of immunoglobulin A on functional activity in defense against Streptococcus pneumoniae (2007), Infect. Immun., 75, 1801-1810.
[Lamm 2008] Lamm, M.E.; Emancipator, S.N.; Robinson, J.K.; Yamashita, M.; Fujioka, H.; Qiu, J.; Plaut, A.G. Microbial IgA protease removes IgA immune complexes from mouse glomeruli in vivo: potential therapy for IgA nephropathy (2008), Am. J. Pathol., 172, 31-36.
[Xie 2010] Xie, L.S.; Huang, J.; Qin, W.; Fan, J.M. Immunoglobulin A1 protease: a new therapeutic candidate for immunoglobulin A nephropathy (2010), Nephrology, 15, 584-586.
[Garner 2013] Garner, A.L.; Fullagar, J.L.; Day, J.A.; Cohen, S.M.; Janda, K.D. Development of a high-throughput screen and its use in the discovery of Streptococcus pneumoniae immunoglobulin A1 protease inhibitors (2013), J. Am. Chem. Soc., 135, 10014-10017.
[Murphy 2015] Murphy, T.F.; Kirkham, C.; Jones, M.M.; Sethi, S.; Kong, Y.; Pettigrew, M.M. Expression of IgA proteases by Haemophilus influenzae in the respiratory tract of adults with chronic obstructive pulmonary disease (2015), J. Infect. Dis., 212, 1798-1805.
[Bek-Thomsen 2012a] Bek-Thomsen, M.; Poulsen, K.; Kilian, M. Occurrence and evolution of the paralogous zinc metalloproteases IgA1 protease, ZmpB, ZmpC, and ZmpD in Streptococcus pneumoniae and related commensal species (2012), mBio, 3, e00303-12.
[Bek-Thomsen 2012c] Bek-Thomsen, M.; Poulsen, K.; Kilian, M. Occurrence and evolution of the paralogous zinc metalloproteases IgA1 protease, ZmpB, ZmpC, and ZmpD in Streptococcus pneumoniae and related commensal species (2012), mBio, 3, e00303.
[Chi 2017] Chi, Y.C.; Rahkola, J.T.; Kendrick, A.A.; Holliday, M.J.; Paukovich, N.; Roberts, T.S.; Janoff, E.N.; Eisenmesser, E.Z. Streptococcus pneumoniae IgA1 protease a metalloprotease that can catalyze in a split manner in vitro (2017), Protein Sci., 26, 600-610 .